MetaCyc pathway class: Folate Biosynthesis

ModelSEED biochemistry holds 55 reactions in this class.

Broader classes: Vitamin Biosynthesis; Cofactor, Prosthetic Group, Electron Carrier, and Vitamin Biosynthesis

Narrower classes: 6-Hydroxymethyl-Dihydropterin Diphosphate Biosynthesis; Folate Transformations

Pathways whose reactions all fall in this class (17):
- 4-aminobenzoate biosynthesis (3 reactions)
- 6-hydroxymethyl-dihydropterin diphosphate biosynthesis I (5 reactions)
- 6-hydroxymethyl-dihydropterin diphosphate biosynthesis II (Methanocaldococcus) (7 reactions)
- 6-hydroxymethyl-dihydropterin diphosphate biosynthesis III (Chlamydia) (5 reactions)
- 6-hydroxymethyl-dihydropterin diphosphate biosynthesis IV (Plasmodium) (3 reactions)
- 6-hydroxymethyl-dihydropterin diphosphate biosynthesis V (Pyrococcus) (4 reactions)
- folate polyglutamylation (7 reactions)
- folate transformations I (24 reactions)
- folate transformations II (22 reactions)
- formate assimilation into 5,10-methylenetetrahydrofolate (6 reactions)
- glutamate removal from folates (2 reactions)
- glycine biosynthesis I (2 reactions)
- N10-formyl-tetrahydrofolate biosynthesis (18 reactions)
- superpathway of tetrahydrofolate biosynthesis (12 reactions)
- superpathway of tetrahydrofolate biosynthesis and salvage (16 reactions)
- tetrahydrofolate biosynthesis (4 reactions)
- tetrahydrofolate salvage from 5,10-methenyltetrahydrofolate (4 reactions)